The pathway of ornithine cycle coupling with TCA cycle for A
Effect of aspartic acid and glutamate on metabolism and acid stress resistance of Acetobacter pasteurianus. Haisong Yin, et al. Microb Cell Fact. 2017;16:109. PMC5472864, F3

The pathway of ornithine cycle coupling with TCA cycle for A. pasteurians
